Curated chemical-gene interactions, Comparative Toxicogenomics Database
Organism: Mus musculus

Interactions in context:
- the compound inhibits the reaction [bisphenol A results in increased expression of IL6 mRNA] (PMID 30149043)
- the compound inhibits the reaction [bisphenol A results in increased expression of NFKBIA mRNA] (PMID 30149043)
- the compound affects the reaction [bisphenol A affects the expression of NPY mRNA] (PMID 32960947)
- the compound inhibits the reaction [bisphenol A results in increased expression of POMC mRNA] (PMID 30149043)

Compound: PS1145 (MeSH C456319)
